# Vinyl chloride
KEGG compound C06793
Also called: Chloroethylene

Properties:
  Formula: C2H3Cl
  Exact mass: 61.9923
  Mol weight: 62.50

Reactions:
  Vinyl chloride + 2 H+ <=> Ethylene + Hydrochloric acid (R05498, EC 1.97.1.-)
  trans-1,2-Dichloroethene + 2 H+ <=> Vinyl chloride + Hydrochloric acid (R05502, EC 1.97.1.-)
  cis-1,2-Dichloroethene + 2 H+ <=> Vinyl chloride + Hydrochloric acid (R05503, EC 1.97.1.-)
  Vinyl chloride + NADH + H+ + Oxygen <=> Chloroethylene oxide + NAD+ + H2O (R11901, EC 1.14.13.69)

Pathways:
  Chloroalkane and chloroalkene degradation (map00625)
  Metabolic pathways (map01100)
  Microbial metabolism in diverse environments (map01120)
  Chemical carcinogenesis - DNA adducts (map05204)
  Hepatocellular carcinoma (map05225)

Networks:
  DNA adduct formation (cancer) (nt06250)

Cross-references:
  CAS: 75-01-4
  PubChem: 9013
  ChEBI: 28509
  J-GLOBAL: J2.387F
